Reaction: 4-Hydroxy-4-(methylnitrosoamino)-1-(3-pyridinyl)-1-butanone <=> 4-Oxo-1-(3-pyridyl)-1-butanone + N-Nitrosomethanamine
KEGG reaction R09433

## Equation
4-Hydroxy-4-(methylnitrosoamino)-1-(3-pyridinyl)-1-butanone <=> 4-Oxo-1-(3-pyridyl)-1-butanone + N-Nitrosomethanamine

## Compounds
- 4-Hydroxy-4-(methylnitrosoamino)-1-(3-pyridinyl)-1-butanone (C19566, C10H13N3O3)
- 4-Oxo-1-(3-pyridyl)-1-butanone (C19567, C9H9NO2)
- N-Nitrosomethanamine (C19568, CH4N2O)

## Substrate-product pairs
- 4-Hydroxy-4-(methylnitrosoamino)-1-(3-pyridinyl)-1-butanone / 4-Oxo-1-(3-pyridyl)-1-butanone (RC02534)
- 4-Hydroxy-4-(methylnitrosoamino)-1-(3-pyridinyl)-1-butanone / N-Nitrosomethanamine (RC02535)

## Pathways
- Metabolism of xenobiotics by cytochrome P450 (map00980)

## Comment
- spontaneous
